KDM6A: pathway-derived functional interactions
Reactome functional interaction network. Organism: Homo sapiens.

- KDM6A acts on [catalysis, same complex, same reaction, shared input] H3-3A, H3C1, H3C15, H4C1, POLR2A, POLR2B, POLR2C, POLR2D, POLR2E, POLR2F, POLR2G, POLR2H, POLR2I, POLR2J, POLR2K, POLR2L.
- KDM6A acts on [catalysis, same complex, shared input] EP300, NCOA3, RARA, RARG, RXRA.
- KDM6A acts on [catalysis, shared input] AJUBA, EED, EZH2, HDAC3, NCOR1, RBBP4, RBBP7, SUZ12.
- KDM6A acts on and is inhibited (-) by [activation, inhibition, same complex, same reaction, shared input] EGR2.
- KDM6A acts on and is inhibited (-) by [activation, inhibition] HOXB3.
- KDM6A is acted on by [activation] HOXA1.
- KDM6A is functionally linked, without direction, to [same complex, same reaction, shared input] ASH2L, DPY30, HOXB1, KMT2C, KMT2D, MEIS1, NCOA6, PAGR1, PAXIP1, PBX1, PKNOX1, RBBP5, WDR5.
- KDM6A is functionally linked, without direction, to [same complex, shared input] CCNC, CDK8, CREBBP, CTCF, JUN, MAFB, MED1, MED10, MED12, MED13, MED14, MED16, MED17, MED20, MED23, MED24, MED27, MED30, MED31, MED4, MED6, MED7, NCOA1, NCOA2, NCOA4, PAX6, PPARG, PPARGC1A, PPARGC1B, RARB, YY1.
- KDM6A is functionally linked, without direction, to [same reaction] CNOT6, CNOT9, PIAS2, ZNF335.
- KDM6A is functionally linked, without direction, to [shared input] PCGF2.